Reactions and enzymes of one metabolic pathway
- 6-endo-hydroxycineole dehydrogenase (EC 1.1.1.241): 6-endo-hydroxycineole + NAD+ = 6-oxocineole + NADH + H+
   note: natural substrates
   ids: KEGG R02994; MetaCyc 6-ENDO-HYDROXYCINEOLE-DEHYDROGENASE-RXN; BRENDA BR29278
- 1,8-cineole 2-exo-monooxygenase (EC 1.14.14.56) [Homo sapiens CYP3A4]: 1,8-cineole + reduced [NADPH-hemoprotein reductase] + dioxygen = 2-exo-hydroxy-1,8-cineole + oxidized [NADPH-hemoprotein reductase] + H2O
   note: natural substrates, generic, protein
   ids: MetaCyc RXN-4342
- 6-oxocineole dehydrogenase (EC 1.14.13.51): 6-oxocineole + NADPH + H+ + O2 = 1,6,6-trimethyl-2,7-dioxabicyclo[3.2.2]nonan-3-one + NADP+ + H2O
   note: natural substrates
   ids: KEGG R02995; MetaCyc 6-OXOCINEOLE-DEHYDROGENASE-RXN; BRENDA BR40414
-  (EC SPONTANEOUS): 1,6,6-Trimethyl-2,7-dioxabicyclo[3.2.2]nonan-3-one <=> 4,5-Dihydro-5,5-dimethyl-4-(3-oxobutyl)furan-2(3H)-one
   note: spontaneous (following R02995); natural substrates
   ids: KEGG R04578; MetaCyc C04718-C060066-AUTOTRANSFORMATION-RXN
Gene names in square brackets are Swiss-Prot proteins with that EC number.

Pathway: 1,8-cineole degradation (MetaCyc pathway; reactions matched in BKMS-react)